Organism: Marinobacter nauticus (strain ATCC 700491 / DSM 11845 / VT8) (Marinobacter aquaeolei)

Member: Cobyric acid synthase, gene cobQ (Maqu_0279), UniProt A1TXB6
  Function: Catalyzes amidations at positions B, D, E, and G on adenosylcobyrinic A,C-diamide. NH(2) groups are provided by glutamine, and one molecule of ATP is hydrogenolyzed for each amidation.
  Evidence for the pathway: by sequence model

Pathway: adenosylcobalamin biosynthesis (cofactor biosynthesis) in Marinobacter nauticus (strain ATCC 700491 / DSM 11845 / VT8) (Marinobacter aquaeolei).
